Candidate Homo sapiens genes, from OCR of the figure and alias matching: SMAD4, SMAD2, STAT3, LIF, BAX

Caption: Schematic showing the TGFβ/LIF- mediated tumor suppressive role in melanoma. Our results show that TGFβ activates its canonical Smad signaling pathway, which in turn induces LIF secretion. LIF, via phosphorylating STAT3, triggers LIF binding to the p21 promoter, which consequently induces p21 gene expression, which elicits its inhibitory effect on cell cycle progression. Moreover, p21 induces apoptosis in a Caspase3/7 dependent manner. On the other hand, TGFβ-mediated activation of LIF inhibits migratory behavior in melanoma cell lines. Taken together, these results show the TGFβ/LIF-mediated tumor suppressive role in melanoma.
Paper: The leukemia inhibitory factor (LIF) and p21 mediate the TGFβ tumor suppressive effects in human cutaneous melanoma. Laure Humbert, et al. BMC Cancer. 2015;15:200. PMC4389797, Figure 7
Pathway figure: Schematic showing the TGFB/LIF- mediated tumor suppressive role in melanoma
